Pathway figure: Total biosynthetic pathway for the production of BMDVL
Paper: Scalable production of mechanically tunable block polymers from sugar. Mingyong Xiong, et al. Proc Natl Acad Sci U S A. 2014 Jun 10;111(23):8357-8362. PMC4060720, F1

Caption: (A) Total biosynthetic pathway for the production of βMδVL. (B) A semisynthetic route to produce βMδVL from mevalonate. (C) Conversion of βMδVL to an elastomeric triblock polymer that can be repeatedly stretched to 18 times its original length without breaking.
